Olfr1060-ps1 (MGI:MGI:3030894)
Organism: Mus musculus
Type: Gene Ontology causal activity model

Annotated activities:
- Olfr1060-ps1 acts causally upstream of or within sensory perception of smell [sequence alignment: PMID 14611657]
- Olfr1060-ps1 acts causally upstream of or within G protein-coupled receptor signaling pathway [sequence alignment: PMID 14611657]
- Olfr1060-ps1 has olfactory receptor activity [sequence alignment: PMID 14611657]
Other statements:
- Olfr1060-ps1 (located in membrane) [sequence alignment: PMID 14611657]